Organism: Homo sapiens

Regulation collected from pathway and interaction resources:
1. RFFL (E3 ubiquitin-protein ligase rififylin) inhibits [this gene product] [SIGNOR; PMID 22609986]
2. AR (Androgen receptor) regulates transcription of [this gene product] [HTRIdb; PMID 20610535]
3. FOXP3 (Forkhead box protein P3) regulates transcription of [this gene product] [HTRIdb; PMID 20554955]
4. RUNX1 (Runt-related transcription factor 1) induces transcription of [this gene product] [ARACNe-GTEx, DoRothEA-A, HOCOMOCO, JASPAR, PAZAR, ReMap, DoRothEA confidence A; PMID 20019798]
5. Binding partners, no direction known: MTOR [HINT, InnateDB; PMID 17461779, 18030348]; RICTOR [HINT, InnateDB, Lit-BM-17; PMID 17461779, 18505677, 18030348, 21964062]

Intercellular roles and location: intracellular

Target: PRR5L
Identifier: Q6MZQ0
Protein name: Proline-rich protein 5-like